MNXR123040: RXN-9867.c

Reaction: H(+) + (2E,4Z)-2-chloromuconate = 5-chloromuconolactone(1-)
Mass and charge balanced.
Compounds:
- H(+) (MNXM1; mnx:PROTON), H, charge 1, SMILES [H+]
- (2E,4Z)-2-chloromuconate (MNXM735967; chebi:19504), C6H3ClO4, charge -2, SMILES O=C([O-])/C=C\C=C(\Cl)C(=O)[O-]
- 5-chloromuconolactone(1-) (MNXM7907; chebi:133250), C6H4ClO4, charge -1, SMILES O=C1C=CC(C(Cl)C(=O)[O-])O1
EC numbers: 5.5.1.7 (chloromuconate cycloisomerase)

The same reaction in each source database:
- MetaCyc RXN-9867: (+)-5-chloromuconolactone <=> 2-chloro-cis,cis-muconate + H+
- ModelSEED rxn25898 (RXN-9867.c): H+ + 2-Chloro-cis,cis-muconate = (+)-5-chloromuconolactone
